# spoIIP to yqxA operon

Organism: Bacillus subtilis 168
Source: SubtiWiki

Genes in order:
1. spoIIP (BSU_25530): cell wall hydrolase
2. yqxA (BSU_25520): unknown

Sigma factor: sigE, sigF, sigG
Repressed by: spoVT
